Chronic inflammation is closely associated with age-dependent IR
Adipose tissue and age-dependent insulin resistance: New insights into WAT browning (Review). Chuanlong Wu, et al. Int J Mol Med. 2021 May;47(5):71. PMC7952244, Figure 2

Chronic inflammation is closely associated with age-dependent IR. The expression levels of inflammatory factors, such as MCP-1, IL-6, IL-1, TNF-α and leptin are upregulated, while the expression levels of adiponectin are downregulated in aging WAT. Subsequently, aging WAT is infiltrated by macrophages, CD4+ T cells, CD8+ T cells and Treg cells. Excessive metabolic products flux into the mitochondria during aging, resulting in the overproduction of ROS and spin-down of electrons, which can result in oxidative stress and ultimately, damage the activation of the PI3K/AKT signaling pathway, thereby inducing IR. MCP-1, monocyte chemotactic protein 1; WAT, white adipose tissue; Treg, T regulatory; ROS, reactive oxygen species; IR, insulin resistance; IRS, insulin receptor substrate.

Automatic matches of the figure's words to Homo sapiens gene names (unchecked): CD4, CCL2, IL6, IL1B, TNF, CD8A, CD8B, IRS1, IRS4, IRS2, PIK3CA, PIK3CG, PIK3R3, PIK3R4, PIK3CB, PIK3CD, PIK3R5, PIK3R6, AKT2, AKT3, AKT1
